MNXR168600: hydroxylamine oxidase

Reaction: 3 Fe(II)-[cytochrome c] + nitric oxide = 3 Fe(III)-[cytochrome c] + hydroxylamine
Not balanced or not checked.
Compounds:
- Fe(II)-[cytochrome c] (MNXM1090057; rheaG:10350)
- nitric oxide (MNXM1107902; chebi:16480), NO, charge 0, SMILES [N]=O
- Fe(III)-[cytochrome c] (MNXM1090881; rheaG:14399)
- hydroxylamine (MNXM730229; chebi:15429), H3NO, charge 0, SMILES [H]ON([H])[H]
EC numbers: 1.7.2.9 (hydroxylamine oxidase)

The same reaction in each source database:
- Rhea 45036: hydroxylamine + 3 Fe(III)-[cytochrome c] = nitric oxide + 3 Fe(II)-[cytochrome c] + 3 H(+)
